Mechanism through which walnut peptide regulates the Keap1-Nrf2-ARE signaling pathway
Research Progress on the Preparation and Function of Antioxidant Peptides from Walnuts. Yuxi Hu, et al. Int J Mol Sci. 2023 Oct;24(19). PMC10573205, F4

Schematic diagram of the mechanism through which walnut peptide regulates the Keap1-Nrf2-ARE signaling pathway. Peptides directly bind to Keap1 and release Nrf2, thereby activating the Keap1-Nrf2-ARE pathway and inhibiting the formation of the Keap1-Nrf2 complex. Simultaneously, the activity of the antioxidant markers (SOD and CAT) increases in hydrogen peroxide-induced cells.

Automatic matches of the figure's words to Homo sapiens gene names (unchecked): GABPA, NFE2L2, MAF, MAFA, MAFB, MAFF, MAFG, MAFK, SOD1, SOD2, SOD3, CAT, CRAT, GLYAT
